# BOS complex subunit TMEM147
KEGG ortholog K26498
Symbol: TMEM147

## Diseases
* Neurodevelopmental disorder with dysmorphic facies (H02535)

## Functional classification
* KEGG Orthology (KO) > Brite Hierarchies > Protein families: genetic information processing > Membrane trafficking
* Membrane trafficking > Endoplasmic reticulum (ER) - Golgi transport > Others > Multi-pass translocon (MPT) complex

## Genes in model organisms
* Homo sapiens (human): TMEM147
* Mus musculus (house mouse): Tmem147
* Drosophila melanogaster (fruit fly): CG5861
* Caenorhabditis elegans (nematode): ZK418.5
* Arabidopsis thaliana (thale cress): AT1G47640
* Rattus norvegicus (rat): Tmem147
* Danio rerio (zebrafish): tmem147
* Oryza sativa japonica (Japanese rice): 4334226

## Cross-references
* TC: 8.A.145.1

## References
* McGilvray PT et al. An ER translocon for multi-pass membrane protein biogenesis. Elife 9:56889 (2020) doi:10.7554/eLife.56889
